# PHF5A (PHD finger protein 5A)

Organism: Homo sapiens
Source: CollecTRI2
Regulator class: DNA-binding transcription factor
Content: signed links from curated resources and from text mining of abstracts (ExTRI2); counts in brackets are statements of an increase or a decrease

Activated targets (5):
- HDAC8 (histone deacetylase 8): ExTRI2; PMID 35777798
- KDM3A (lysine demethylase 3A): ExTRI2 (2 up, 0 down); PMID 31054974
- GJA1 (gap junction protein alpha 1): ExTRI2; PMID 23675859
- MYC (MYC proto-oncogene, bHLH transcription factor): ExTRI2; PMID 36792075
- SOD2 (superoxide dismutase 2): ExTRI2; PMID 34371001

Repressed targets (3):
- CDK2 (cyclin dependent kinase 2): ExTRI2 (1 up, 1 down); PMID 34604215
- FASTK (Fas activated serine/threonine kinase): ExTRI2; PMID 29700004
- CDKN1A (cyclin dependent kinase inhibitor 1A): ExTRI2; PMID 36792075

Targets with no sign in the literature, given a positive sign by the database's default rules (9):
- DOCK5 (dedicator of cytokinesis 5): ExTRI2; PMID 37434235
- CHEK2 (checkpoint kinase 2): ExTRI2; PMID 30932358
- NANOG (Nanog homeobox): ExTRI2; PMID 32781084
- BCL2L13 (BCL2 like 13): ExTRI2; PMID 30932358
- KAT2A (lysine acetyltransferase 2A): ExTRI2; PMID 34371001
- ATR (ATR checkpoint kinase): ExTRI2; PMID 30932358
- SKP2 (S-phase kinase associated protein 2): ExTRI2; PMID 30932358
- API5 (apoptosis inhibitor 5): ExTRI2; PMID 30932358
- HTR2C (5-hydroxytryptamine receptor 2C): ExTRI2; PMID 11426831
